Pathway map for “Inhibitory PD-1 signaling in T cells”
Meta-analysis of human gene expression in response to Mycobacterium tuberculosis infection reveals potential therapeutic targets. Zhang Wang, et al. BMC Syst Biol. 2018;12:3. PMC5763539, Fig. 4

Pathway map for “Inhibitory PD-1 signaling in T cells”. Significant up-regulation of genes was denoted as up-pointing bars colored in red, and significant down-regulation of genes was denoted as down-pointing bars colored in blue. The length of the colored bar was proportional to the fold change of the gene in the meta-analysis

Candidate Homo sapiens genes, from OCR of the figure and alias matching: CD4, CD28, CAT, PTEN, SYK, VAV1, MTOR, CDK2, SKP2, POR, SMAD3
